Pathway: 1-deoxy-D-xylulose 5-phosphate biosynthesis
Organism: Yersinia pestis bv. Antiqua (strain Nepal516)

Class: Metabolic intermediate biosynthesis

Sub-pathway: 1-deoxy-D-xylulose 5-phosphate from D-glyceraldehyde 3-phosphate and pyruvate
Step 1 of 1: 1-deoxy-D-xylulose-5-phosphate synthase, gene dxs (YPN_0911), UniProt Q1CL87, EC 2.2.1.7
  D-glyceraldehyde 3-phosphate + pyruvate + H(+) = 1-deoxy-D-xylulose 5-phosphate + CO2 [RHEA:12605]
  Cofactors: Mg(2+), thiamine diphosphate
  Evidence for the pathway: by sequence model
